Curated chemical-gene interactions, Comparative Toxicogenomics Database
Organism: Rattus norvegicus

Effects on cell and tissue processes:
- [bisphenol A results in decreased ammonium homeostasis] which results in decreased abundance of the compound, in Serum (PMID 35648353)
- [[Cesium-137 results in increased positive regulation of response to gamma radiation] which results in decreased ammonium homeostasis] which results in increased abundance of the compound, in Serum (PMID 35648353)
- Lactulose inhibits the reaction [[Thioacetamide results in decreased ammonium homeostasis] which results in increased abundance of the compound], in Serum (PMID 35961375)
- SB-332235 inhibits the reaction [[Thioacetamide results in decreased ammonium homeostasis] which results in increased abundance of the compound], in Serum (PMID 35961375)
- [Thioacetamide results in decreased ammonium homeostasis] which results in increased abundance of the compound, in Serum (PMID 35961375)

Compound: Ammonium Compounds (MeSH D064751)
